Relations of Homo sapiens MAMSTR in Comparative Toxicogenomics Database, through Pathway Commons

MAMSTR is affected by (-)-epigallocatechin 3-gallate [PMID 31195006]; 2-palmitoylglycerol [PMID 37199045]; N(alpha)-methyl-L-tryptophan [PMID 31054353]; Resveratrol [PMID 23557933]; acrylamide [PMID 28959563, 32763439]; benzo[a]pyrene [PMID 27901495]; butanal [PMID 26079696]; cisplatin [PMID 27392435]; cyclosporin A [PMID 20106945]; ozone [PMID 35430440]; sodium arsenite [PMID 29319823]; valproic acid [PMID 29154799].